Histidonol Phosphate (cpd29994) in ModelSEED biochemistry

Formed in:
- L-Glutamate + imidazole acetol-phosphate <=> 2-Oxoglutarate + Histidonol Phosphate (rxn33999, EC 2.6.1.9)
Consumed in:
- H2O + Histidonol Phosphate <=> Phosphate + L-Histidinol (rxn34000, EC 3.1.3.15)